Left side:
- oxalate [oxalate(2−)] (inside): CHEBI:30623; formula C2O4, charge -2; SMILES O=C([O-])C(=O)[O-]
- chloride (outside): CHEBI:17996; formula Cl, charge -1; SMILES [Cl-]
Right side:
- oxalate [oxalate(2−)] (outside): CHEBI:30623; formula C2O4, charge -2; SMILES O=C([O-])C(=O)[O-]
- chloride (inside): CHEBI:17996; formula Cl, charge -1; SMILES [Cl-]
Reaction SMILES (left to right): O=C([O-])C(=O)[O-].[Cl-]>>O=C([O-])C(=O)[O-].[Cl-]
Status: approved, transport across a membrane, chemically balanced.

Enzymes curated in Swiss-Prot (12 proteins, 7 organisms):
- Cavia porcellus (Guinea pig): Slc26a11, Sodium-independent sulfate anion transporter (G3C7W6; experimental; PMID:21593449)
- Danio rerio (Zebrafish) (Brachydanio rerio): slc26a5, Prestin (Q7T2C4; experimental; PMID:17442754)
- Gallus gallus (Chicken): SLC26A5, Prestin (A0FKN5; experimental; PMID:17442754, PMID:24710176)
- Homo sapiens (Human): SLC26A11, Sodium-independent sulfate anion transporter (Q86WA9; by similarity); SLC26A8, Testis anion transporter 1 (Q96RN1; curator inference; PMID:11834742); SLC26A6, Solute carrier family 26 member 6 (Q9BXS9; experimental; PMID:20501439, PMID:27681177)
- Mus musculus (Mouse): Slc26a11, Sodium-independent sulfate anion transporter (Q80ZD3; by similarity); Slc26a6, Solute carrier family 26 member 6 (Q8CIW6; experimental; PMID:12119287, PMID:16141316, PMID:16532010, PMID:22021714, PMID:23933580, PMID:29530983); Slc26a8, Testis anion transporter 1 (Q8R0C3; by similarity)
- Bos taurus (Bovine): SLC26A8, Testis anion transporter 1 (A6QNW6; by similarity); SLC26A11, Sodium-independent sulfate anion transporter (Q58DD2; by similarity)
- Macaca fascicularis (Crab-eating macaque) (Cynomolgus monkey): SLC26A8, Testis anion transporter 1 (Q4R445; by similarity)

Literature: PMID:16532010, PMID:21593449, PMID:12119287, PMID:21282402, PMID:17442754

These participants make up RHEA:72263: oxalate(in) + chloride(out) = oxalate(out) + chloride(in)
